# Hspa8
Organism: Mus musculus
Protein name: Heat shock cognate 71 kDa protein

Ligands in cell-cell communication lists:
1. Rgs2 (Regulator of G protein signaling 2): listed by Ding 2016